dihydrofolate reductase
EC 1.5.1.3
Class: Oxidoreductases > Acting on the CH-NH group of donors > With NAD+ or NADP+ as acceptor
Systematic name: 5,6,7,8-tetrahydrofolate:NADP+ oxidoreductase
Also called: tetrahydrofolate dehydrogenase; DHFR; pteridine reductase:dihydrofolate reductase; dihydrofolate reductase:thymidylate synthase; thymidylate synthetase-dihydrofolate reductase; folic acid reductase; folic reductase; dihydrofolic acid reductase; dihydrofolic reductase; 7,8-dihydrofolate reductase; NADPH-dihydrofolate reductase

[Reaction]
5,6,7,8-tetrahydrofolate + NADP+ = 7,8-dihydrofolate + NADPH + H+

[Reactions in KEGG]
Tetrahydrofolate + NAD+ <=> Dihydrofolate + NADH + H+ (R00936)
Tetrahydrofolate + 2 NAD+ <=> Folate + 2 NADH + 2 H+ (R00937)
Tetrahydrofolate + 2 NADP+ <=> Folate + 2 NADPH + 2 H+ (R00940)
Dihydrofolate + NAD+ <=> Folate + NADH + H+ (R02235)
Dihydrofolate + NADP+ <=> Folate + NADPH + H+ (R02236)
Tetrahydrobiopterin + NADP+ <=> 7,8-Dihydrobiopterin + NADPH + H+ (R11765)
Tetrahydrofolate + NADP+ <=> Dihydrofolate + NADPH + H+ (R00939)

[Substrates]
5,6,7,8-tetrahydrofolate; NADP+

[Products]
7,8-dihydrofolate; NADPH; H+

[Pathways]
One carbon pool by folate (map00670)
Folate biosynthesis (map00790)
Metabolic pathways (map01100)

[Comment]
The enzyme from animals and some micro-organisms also slowly reduces folate to 5,6,7,8-tetrahydrofolate.

[Orthologs]
dihydromonapterin reductase / dihydrofolate reductase (folM, K13938): E. coli folM
dihydrofolate reductase (trimethoprim resistance protein) (dfrA12, dhfr, K18590)
dihydrofolate reductase (trimethoprim resistance protein) (dfrD, dhfr, K18591)
dihydrofolate reductase (DHFR, folA, K00287): human DHFR, DHFR2; budding yeast DFR1; E. coli folA
dihydrofolate reductase (trimethoprim resistance protein) (dfrA1, dhfr, K18589)
dihydrofolate reductase (trimethoprim resistance protein) (dfrA19, dfrA18, K19644)
dihydrofolate reductase / thymidylate synthase (DHFR-TS, K13998): Arabidopsis THY-1, AT2G21550, THY-2
dihydrofolate reductase (trimethoprim resistance protein) (dfrB, dfr2, K19645)
dihydrofolate reductase (trimethoprim resistance protein) (dfrA10, dfr10, K19643)

[History]
EC 1.5.1.3 created 1961, modified 1976 (EC 1.5.1.4 created 1961, incorporated 1976)

[References]
Blakley RL and MacDougall BM. Dihydrofolic reductase from Streptococcus faecalis R. J Biol Chem 236:1163 (1961)
Bolin JT et al. Crystal structures of Escherichia coli and Lactobacillus casei dihydrofolate reductase refined at 1.7 A resolution. I. General features and binding of methotrexate. J Biol Chem 257:13650-62 (1982) PMID:6815178
Kaufman BT and Gardiner RC. Studies on dihydrofolic reductase. I. Purification and properties of dihydrofolic reductase from chicken liver. J Biol Chem 241:1319-28 (1966) PMID:4379915
Young IG and Gibson F. Regulation of the enzymes involved in the biosynthesis of 2,3-dihydroxybenzoic acid in Aerobacter aerogenes and Escherichia coli. Biochim Biophys Acta 177:401-11 (1969) PMID:4306838
